Network of the tRF-mRNA-pathway constructed with 7 selected tRFs (5 were upregulated and, 2 were downregulated) and their target gene
Comprehensively Identifying the Key tRNA-Derived Fragments and Investigating Their Function in Gastric Cancer Processes. Xiaolin Dong, et al. Onco Targets Ther. 2020;13:10931-10943. PMC7605384, F6

The network of the tRF-mRNA-pathway constructed with 7 selected tRFs (5 were upregulated and, 2 were downregulated) and their target gene. Note: Circle indicates the key tRFs, red represents upregulation, and green represents downregulation; V illustrates the target gene that may be regulated; Quadrate indicates the pathway.

Possible Homo sapiens genes, matched automatically to the figure's text: CCR9, PTPN7, SRF, CACNG8, DAAM2, ADCY1, CACNB1, FGFR3, FLNB, TAOK1, DUSP6, CX3CR1, DUSP3, DVL3, PAK1, XCL1, MAP2K3, CTNNBIP1, PRKCA, GNB5, VANGL1, APC2, NFATC4, STK4, STAT3, FZD3, DUSP7, MRAS, PLA2G12A, MEF2C, FGFR1, TAB1, CAMK2G, CACNG3, TGFBR1, PLCB3, PPP2R5D, RELA, GNG13, GRK6, PLCB1, ADCY5, GNB1, PORCN, CACNA1E, SOS1, PDGFRB, PRKACG, CACNA2D4, PRKACB, PRKACA, DUSP2, CACNG7, PPP3CA, RASGRF1, BDNF, CXCR5, LAMTOR3, CX3CL1, DAAM1, CREBBP, PRKCZ, VANGL2, VAV3, GPC4, PRICKLE2, CXCR3, CCL22, PXN, PAK2
